Ortholog: histidine 2-aminobutanoyltransferase
KEGG ortholog K23120
Symbol: cntL
EC: 2.5.1.152, 2.5.1.162

Reactions catalysed
- S-Adenosyl-L-methionine + D-Histidine <=> (2S)-2-Amino-4-{[(1R)-1-carboxy-2-(1H-imidazol-4-yl)ethyl]amino}butanoate + 5'-Methylthioadenosine (R12341)

Pathways
- D-Amino acid metabolism (map00470)
- Metabolic pathways (map01100)

Modules
- Staphylopine biosynthesis, L-histidine => staphylopine (M00949)

Functional classification
- Enzymes > 2. Transferases > 2.5  Transferring alkyl or aryl groups, other than methyl groups > 2.5.1  Transferring alkyl or aryl groups, other than methyl groups (only sub-subclass identified to date) > 2.5.1.152  D-histidine 2-aminobutanoyltransferase

Genes in model organisms
- Pseudomonas aeruginosa PAO1: PA4836

References
- Ghssein G et al. Biosynthesis of a broad-spectrum nicotianamine-like metallophore in Staphylococcus aureus. Science 352:1105-9 (2016) PMID:27230378
- McFarlane JS and Lamb AL. Biosynthesis of an Opine Metallophore by Pseudomonas aeruginosa. Biochemistry 56:5967-5971 (2017) PMID:29091735
- McFarlane JS et al. Staphylopine, pseudopaline, and yersinopine dehydrogenases: A structural and kinetic analysis of a new functional class of opine dehydrogenase. J Biol Chem 293:8009-8019 (2018) PMID:29618515
